MNXR156627: EX M02745

Reaction: cis-tetradec-5-enoic acid [side 1] = cis-tetradec-5-enoic acid [side 2]
Mass and charge balanced. Transport between compartments.
Compounds:
- cis-tetradec-5-enoic acid (MNXM1369296; chebi:70716), C14H26O2, charge 0, SMILES CCCCCCCC/C=C\CCCC(=O)O

The same reaction in each source database:
- BiGG EX_M02745_e (EX M02745): 5Z-Tetradecenoic Acid [model boundary] = 5Z-Tetradecenoic Acid [extracellular]
- BiGG HMR_0208 (HMR 0208): 5Z-Tetradecenoic Acid [cytosol] = 5Z-Tetradecenoic Acid [extracellular]
- VMH HMR_0208: 5Z-Tetradecenoic acid [extracellular] => 5Z-Tetradecenoic acid [cytosol]
- VMH HMR_9791: 5Z-Tetradecenoic acid [lysosome] => 5Z-Tetradecenoic acid [cytosol]
